RHEA:31327: CDP-L-myo-inositol myo-inositolphosphotransferase

Enzyme classification: EC 2.7.8.34, CDP-L-myo-inositol myo-inositolphosphotransferase
Equation: CDP-1L-myo-inositol + 1D-myo-inositol 3-phosphate = bis(1L-myo-inositol) 3,1'-phosphate 1-phosphate + CMP + H(+)
Left side:
- CDP-1L-myo-inositol [CDP-1L-myo-inositol(2−)]: CHEBI:62573; formula C15H23N3O16P2, charge -2; SMILES Nc1ccn([C@@H]2O[C@H](COP(=O)([O-])OP(=O)([O-])O[C@@H]3[C@@H](O)[C@H](O)[C@@H](O)[C@H](O)[C@@H]3O)[C@@H](O)[C@H]2O)c(=O)n1
- 1D-myo-inositol 3-phosphate [1D-myo-inositol 3-phosphate(2−)]: CHEBI:58401; formula C6H11O9P, charge -2; SMILES O=P([O-])([O-])O[C@@H]1[C@@H](O)[C@H](O)[C@@H](O)[C@H](O)[C@@H]1O
Right side:
- bis(1L-myo-inositol) 3,1'-phosphate 1-phosphate [bis(1L-myo-inositol) 3,1'-phosphate 1-phosphate(3−)]: CHEBI:62576; formula C12H21O17P2, charge -3; SMILES O=P([O-])([O-])O[C@H]1[C@@H](O)[C@@H](OP(=O)([O-])O[C@@H]2[C@@H](O)[C@H](O)[C@@H](O)[C@H](O)[C@@H]2O)[C@H](O)[C@@H](O)[C@@H]1O
- CMP [cytidine 5'-monophosphate(2−)]: CHEBI:60377; formula C9H12N3O8P, charge -2; SMILES Nc1ccn([C@@H]2O[C@H](COP(=O)([O-])[O-])[C@@H](O)[C@H]2O)c(=O)n1
- H(+) [hydron]: CHEBI:15378; formula H, charge 1; SMILES [H+]
Reaction SMILES (left to right): NC1=NC(=O)N([C@@H]2O[C@H](COP(=O)([O-])OP(=O)([O-])O[C@@H]3[C@@H](O)[C@H](O)[C@@H](O)[C@H](O)[C@@H]3O)[C@@H](O)[C@H]2O)C=C1.O=P([O-])([O-])O[C@@H]1[C@@H](O)[C@H](O)[C@@H](O)[C@H](O)[C@@H]1O>>O=P([O-])([O-])O[C@H]1[C@@H](O)[C@@H](OP(=O)([O-])O[C@@H]2[C@@H](O)[C@H](O)[C@@H](O)[C@H](O)[C@@H]2O)[C@H](O)[C@@H](O)[C@@H]1O.NC1=NC(=O)N([C@@H]2O[C@H](COP(=O)([O-])[O-])[C@@H](O)[C@H]2O)C=C1.[H+]
Status: approved, chemically balanced.
Cross-references: MetaCyc RXN-11879; KEGG R09670

Enzymes curated in Swiss-Prot (5 proteins, 5 organisms):
- Aquifex aeolicus (strain VF5): spsI, Bifunctional IPC transferase and DIPP synthase (O67379; experimental; PMID:17526717)
- Archaeoglobus fulgidus (strain ATCC 49558 / DSM 4304 / JCM 9628 / NBRC 100126 / VC-16): AF_0263, Bifunctional IPC transferase and DIPP synthase (O29976; experimental; PMID:17526717)
- Pyrococcus furiosus (strain ATCC 43587 / DSM 3638 / JCM 8422 / Vc1): PF1058, Bifunctional IPC transferase and DIPP synthase (Q8U1Z6; experimental; PMID:17526717)
- Rubrobacter xylanophilus (strain DSM 9941 / JCM 11954 / NBRC 16129 / PRD-1): Rxyl_1212, Bifunctional IPC transferase and DIPP synthase (Q1AWQ0; experimental; PMID:17526717)
- Thermococcus kodakarensis (strain ATCC BAA-918 / JCM 12380 / KOD1) (Pyrococcus kodakaraensis (strain KOD1)): TK2279, Bifunctional IPC transferase and DIPP synthase (Q5JDA9; experimental; PMID:17526717)

Literature: PMID:17526717
